Reaction: 4-hydroxynon-2-enal (MNXM1371960) [side 1] + H(+) (MNXM1) [side 2] + ADP (MNXM40333) [side 2] + phosphate (MNXM9) [side 2] = 4-hydroxynon-2-enal (MNXM1371960) [side 2] + ATP (MNXM3) [side 2] + H2O (WATER) [side 2]
Mass and charge balanced. Transport between compartments.

The same reaction in each source database:
- BiGG: ADP C10H12N5O10P2 [cytosol] + H+ [cytosol] + Phosphate [cytosol] + 4-hydroxy-2-nonenal [extracellular] = ATP C10H12N5O13P3 [cytosol] + H2O H2O [cytosol] + 4-hydroxy-2-nonenal [cytosol]

Names: Transport (ATP-Dependent) into Extracellular Space

Source identifiers: BiGG CE2006te
MetaNetX MNXR155145
